SynGO synapse annotation of Gabrb2
GO-CAM causal activity model. Organism: Rattus norvegicus.
Rationale: GABA B2 subunit detection in Globus pallidus synapses. 11/9/2017 Pim - Literal: " At asymmetric synapses, the majority (85%) of the synapse-associated immunogold particles were located at the edges of the synapse (Fig. 5B), accounting for 34% and 51% for pre- and postsynaptic sites, respectively (Fig. 4B), with only 15% located in the main body (Fig. 5A). However, at symmetric synapses, most (89%) GABAB2 immunogold particles were localized in the main body of the synapses (Fig. 5C-E); 41% associated with the presynaptic membrane and 48% with the postsynaptic membrane (Fig. 4B)". Experimental description: p.341: Sprague-Dawley rats (Charles River, Margate, Kent; 200 -250 g) used in the present study were maintained on a 12 hour light/dark cycle with free access to food and water. Environmental conditions for housing of the rats, and all procedures performed on them, were in accordance with the Animals (Scientific Procedures) Act 1986 (UK) and in accordance with the European Communities Council Directive (80/609/EEC). All efforts were made to minimize the suffering of the animals. -- Highlighted 11 Aug 2017

Annotated activities:
1. activity of Gabrb2 [PMID 15174078]
   occurs in: presynaptic active zone membrane (part of globus pallidus) [PMID 15174078]

Gene products: Gabrb2